CMP-3-deoxy-D-manno-octulosonate biosynthesis in Bartonella tribocorum (strain DSM 28219 / CCUG 45778 / CIP 105476 / IBS 506)

Class: Nucleotide-sugar biosynthesis

Sub-pathway: CMP-3-deoxy-D-manno-octulosonate from 3-deoxy-D-manno-octulosonate and CTP
Step 1 of 1: 3-deoxy-manno-octulosonate cytidylyltransferase, gene kdsB (BT_0262), UniProt A9IMZ3, EC 2.7.7.38
  3-deoxy-alpha-D-manno-oct-2-ulosonate + CTP = CMP-3-deoxy-beta-D-manno-octulosonate + diphosphate [RHEA:23448]
  Location: Cytoplasm
  Function: Activates KDO (a required 8-carbon sugar) for incorporation into bacterial lipopolysaccharide in Gram-negative bacteria.
  Evidence for the pathway: by sequence model
